AQR (Homo sapiens): relations recorded in Comparative Toxicogenomics Database
Gene-to-gene relations here were derived automatically, often by joining two papers through a shared chemical. They need not mean that one gene acts on the other.

AQR has its state changed by AQP7 [PMID 11972053, 32406909]; AQP9 [PMID 11972053, 19341753, 32406909]; AS3MT [PMID 28537708, 32406909]; CTSL [PMID 23968587, 32406909]; GSTO1 [PMID 16930657, 32406909]; OGA; PNP [PMID 12928150, 19248796, 32406909]; SLCO1B1 [PMID 16479312, 32406909].
AQR is affected by (-)-epigallocatechin 3-gallate [PMID 22079256]; 1-chloro-2,4-dinitrobenzene; 2,2',4,4'-Tetrabromodiphenyl ether [PMID 31675489]; 2,4,6-tribromophenol [PMID 31675489]; 2,4-dibromophenyl 2,4,6-tribromophenyl ether [PMID 31675489]; 3,3',5,5'-tetrabromobisphenol A [PMID 31675489]; Arsenic [PMID 25304211]; FR900359 [PMID 37730182]; Lactic Acid [PMID 30851411]; Resveratrol [PMID 23557933]; aristolochic acid A [PMID 33212167]; arsenite(3-) [PMID 32406909]; benzo[a]pyrene [PMID 20064835]; benzo[a]pyrene diol epoxide I [PMID 19150397, 26238291]; bisphenol A [PMID 31601247, 31675489]; carbamazepine [PMID 24752500]; diclofenac [PMID 24752500]; doxorubicin [PMID 29803840]; enzyme inhibitor [PMID 23301498]; ivermectin [PMID 32959892]; lead(0) [PMID 28903495]; paracetamol [PMID 22230336]; potassium chromate [PMID 22079256]; ribonucleotide; tert-butyl hydroperoxide [PMID 15336504].
AQR is affected by valproic acid [PMID 17963808, 23179753, 25979313, 27188386].
AQR is in a complex with G3BP1.